superpathway of threonine biosynthesis

Organism: Saccharomyces cerevisiae S288C
Source: YeastPathways SGD 22.5

Reactions in order:
[aspartate biosynthesis]
1. hydrogencarbonate + pyruvate + ATP => H+ + oxaloacetate + ADP + phosphate (EC 6.4.1.1; PYRUVATE-CARBOXYLASE-RXN)
   enzyme: pyruvate carboxylase, encoded by PYC2 (YBR218C), PYC1 (YGL062W)
2. oxaloacetate + L-glutamate <=> 2-oxoglutarate + L-aspartate (EC 2.6.1.1; ASPAMINOTRANS-RXN)
   enzyme: aspartate aminotransferase, gene not recorded
   enzyme: aspartate aminotransferase, encoded by AAT2 (YLR027C); cofactors: pyridoxal 5'-phosphate; Km L-glutamate 20000 µM, oxaloacetate 6 µM, 2-oxoglutarate 160 µM, L-aspartate 110 µM; evidence: experimental, PMID 6811576. Note: Aspartate aminotransferase catalyzes the reversible transfer of an amino group to α-ketoglutarate, forming glutamate and oxaloacetate. This enzyme requires pyridoxal 5'-phosphate as a cofactor, which is covalently bound to the ε amino group of a lysyl residue on the enzyme. The reaction occurrs in two stages. The amino group of aspartate is transferred to the enzyme, aminating it and producing the corresponding keto acid, oxaloacetate. The amino group is then transferred to the accepting keto acid α-ketoglutarate, regenerating the enzyme and forming the amino acid product glutamate. The reaction uses a ping pong bi bi mechanism..  L-glutamate, L-aspartate and L-cysteine sulfinate (3-sulfinoalanine) were good amino donor substrates using α-ketoglutarate as amino acceptor. α-Ketoglutarate and oxaloacetate were good amino acceptor substrates using L-aspartate, or L-glutamate as amino donor (data here are for L-aspartate as donor). Other compounds tested were less efficient, but reporducible donors or acceptors. L-Alanine and L-ornithine did not act as amino donors. Pyruvate did not act as an amino acceptor [PMID 6811576].
[L-homoserine biosynthesis]
3. L-aspartate + ATP => L-aspartyl-4-phosphate + ADP (EC 2.7.2.4; ASPARTATEKIN-RXN)
   enzyme: aspartate kinase, encoded by HOM3 (YER052C)
4. L-aspartyl-4-phosphate + NADPH + H+ <=> NADP+ + phosphate + L-aspartate-semialdehyde (EC 1.2.1.11; ASPARTATE-SEMIALDEHYDE-DEHYDROGENASE-RXN)
   enzyme: aspartic beta semi-aldehyde dehydrogenase, encoded by HOM2 (YDR158W)
5. L-aspartate-semialdehyde + NAD(P)H + H+ => L-homoserine + NAD(P)+ (EC 1.1.1.3; HOMOSERDEHYDROG-RXN)
   enzyme: homoserine dehydrogenase, encoded by HOM6 (YJR139C)
[L-threonine biosynthesis]
6. L-homoserine + ATP => H+ + O-phospho-L-homoserine + ADP (EC 2.7.1.39; HOMOSERKIN-RXN)
   enzyme: homoserine kinase, encoded by THR1 (YHR025W)
7. O-phospho-L-homoserine + H2O => phosphate + L-threonine (EC 4.2.3.1; THRESYN-RXN)
   enzyme: threonine synthase, encoded by THR4 (YCR053W)

Genes (9): PYC2, PYC1, AAT2, HOM3, HOM2, HOM6, THR1, THR4, AAT1

Identifier: PWY3O-7
Pathway class: L-threonine Biosynthesis
Sub-pathways: aspartate biosynthesis
Linked pathways: L-threonine -> L-isoleucine biosynthesis I (from threonine) -> glycine biosynthesis IV; pyruvate -> glycolysis I (from glucose 6-phosphate)
References: PMID 9163906, 25408465, 1847111, 6821505

Summary:
In S. cerevisiae, the TCA cycle intermediate oxaloacetate can be converted to threonine in six steps. In the first step, oxaloacetate receives an amino group from glutamate via aspartate aminotransferase (Aat1p/Aat2p) to form aspartate. Aspartate is then converted by aspartate kinase (Hom3p) to L-4-aspartyl phosphate, which in turn is sequentially reduced by aspartate semialdehyde dehydrogenase (Hom2p) and homoserine dehydrogenase (Hom6p) to form homoserine. Homoserine is subsequently phosphorylated by homoserine kinase (Thr1p) and finally converted to threonine via threonine synthase (Thr4p). Threonine itself, if not utilized for protein synthesis, can be further metabolized to isoleucine or cleaved to produce glycine.

Two intermediates in this pathway represent important crossroads in amino acid metabolism: aspartate and homoserine. Aspartate can be utilized for the synthesis of asparagine, arginine, and homoserine, and homoserine can be utilized for the synthesis of sulfur-containing amino acids and threonine. The flow of aspartate and homoserine into threonine biosynthesis appears to be largely modulated by threonine levels: threonine allosterically inhibits aspartate kinase (Hom3p) and competitively inhibits homoserine kinase (Thr1p). Of the two enzyme activities, aspartate kinase activity likely plays a larger role in controlling flux, as yeast strains that possess a Hom3p variant insensitive to feedback inhibition by threonine accumulate over twenty times more threonine than the wild type.

Unlike yeast, mammals lack a threonine biosynthesis pathway and must acquire threonine from the environment. To exploit this difference for medical purposes, efforts have been made to identify potential antifungal agents from compounds that inhibit the enzymes involved in threonine biosynthesis in yeast.

References: [PMID 9163906][PMID 25408465][PMID 1847111][PMID 6821505]
